# Torasemide Predicted Metabolism Pathway (PW176518)

Organism: Homo sapiens
Category: Metabolic

## Summary
Metabolites of Torasemide are predicted with biotransformer.

## Proteins
Cytochrome P450 3A4 (CYP3A4, P08684)

## Compounds and other labels in the diagram
Liver; Torasemide

## References
PMID 35536252